MNXR139329: 2-propyn-1-ol:cytochrome-c oxidoreductase

Reaction: 2 H(+) + prop-2-ynal + 2 Ferrocytochrome c = prop-2-yn-1-ol + 2 Ferricytochrome c
Mass and charge balanced.
Compounds:
- H(+) (MNXM1; mnx:PROTON), H, charge 1, SMILES [H+]
- prop-2-ynal (MNXM2716; chebi:27976), C3H2O, charge 0, SMILES C#CC=O
- Ferrocytochrome c (MNXM731957; keggC:C00126), C42H44FeN8O8S2*4, charge 0, SMILES [*]NC(=O)[C@H](CSC(C)C1=C(C)/C2=C/C3=C(C(C)SC[C@H](NC([*])=O)C(=O)N[*])C(C)=C4/C=C5\N=C(/C=C6C(/CCC(=O)O)=C(C)/C(=C/C1=N2)N/6[Fe]N43)C(CCC(=O)O)=C5C)NC([*])=O
- prop-2-yn-1-ol (MNXM5904; chebi:28905), C3H4O, charge 0, SMILES C#CCO
- Ferricytochrome c (MNXM731952; keggC:C00125), C42H44FeN8O8S2*4, charge 1, SMILES [*]NC(=O)[C@H](CSC(C)C1=C(C)/C2=C/C3=C(C(C)SC[C@H](NC([*])=O)C(=O)N[*])C(C)=C4/C=C5\N=C(/C=C6C(/CCC(=O)O)=C(C)/C(=C/C1=N2)N/6[Fe+]N43)C(CCC(=O)O)=C5C)NC([*])=O
EC numbers: 1.1.2.8 (alcohol dehydrogenase (cytochrome c))

The same reaction in each source database:
- KEGG R05062 (2-propyn-1-ol:cytochrome-c oxidoreductase): 2-Propyn-1-ol + 2 Ferricytochrome c <=> 2-Propynal + 2 Ferrocytochrome c + 2 H+
